Organism: Coprothermobacter proteolyticus (strain ATCC 35245 / DSM 5265 / OCM 4 / BT)

Sub-pathway: D-glyceraldehyde 3-phosphate and acetaldehyde from 2-deoxy-alpha-D-ribose 1-phosphate
Step 2 of 2: Deoxyribose-phosphate aldolase, gene deoC (COPRO5265_0491), UniProt B5Y7V3, EC 4.1.2.4
  2-deoxy-D-ribose 5-phosphate = D-glyceraldehyde 3-phosphate + acetaldehyde [RHEA:12821]
  Location: Cytoplasm
  Evidence for the pathway: by sequence model

Pathway: 2-deoxy-D-ribose 1-phosphate degradation (carbohydrate degradation) in Coprothermobacter proteolyticus (strain ATCC 35245 / DSM 5265 / OCM 4 / BT).
